Ortholog: taurine transport system substrate-binding protein
KEGG ortholog K15551
Symbol: tauA

[Pathways]
* Sulfur metabolism (map00920)
* ABC transporters (map02010)

[Functional classification]
* KEGG Orthology (KO) > Brite Hierarchies > Protein families: signaling and cellular processes > Transporters
* Transporters > ABC transporters, prokaryotic type > Mineral and organic ion transporters > Taurine transporter

[Genes in model organisms]
* Escherichia coli K-12 MG1655: tauA
* Pseudomonas aeruginosa PAO1: PA3938

[Cross-references]
* COG: COG4521
* TC: 3.A.1.17.1 3.A.1.17.4

[References]
* van der Ploeg JR et al. Identification of sulfate starvation-regulated genes in Escherichia coli: a gene cluster involved in the utilization of taurine as a sulfur source. J Bacteriol 178:5438-46 (1996) PMID:8808933
* Javaux C et al. Functional characteristics of TauA binding protein from TauABC Escherichia coli system. Protein J 26:231-8 (2007) doi:10.1007/s10930-006-9064-x
* Krejcik Z et al. Sulfoacetate released during the assimilation of taurine-nitrogen by Neptuniibacter caesariensis: purification of sulfoacetaldehyde dehydrogenase. Arch Microbiol 190:159-68 (2008) doi:10.1007/s00203-008-0386-2
